A biosynthetic gene cluster
Organism: [Ruminococcus] gnavus ATCC 29149 (NCBI taxon 411470)
Biosynthetic class: saccharide
Locus: AAYG02000032.1, positions 7966-39723. Evidence linking the locus to the compound: Gene expression correlated with compound production
Annotation: completeness unknown, quality questionable.

Genes, in cluster order
- RUMGNA_03512 (EDN75889.1; 516 aa, - strand): hypothetical protein
- RUMGNA_03513 (EDN75890.1; 529 aa, - strand): cell envelope-like function transcriptional attenuator common domain protein
- RUMGNA_03514 (EDN75891.1; 308 aa, - strand): glycosyltransferase, group 2 family protein. predicted role: biosynthetic, additional; domains Glycos_transf_2; EC 2.4.-.-
- RUMGNA_03515 (EDN75892.1; 443 aa, - strand): hypothetical protein
- RUMGNA_03516 (EDN75893.1; 360 aa, - strand): cell envelope-like function transcriptional attenuator common domain protein
- RUMGNA_03517 (EDN75894.1; 468 aa, - strand): undecaprenyl-phosphate glucose phosphotransferase. predicted role: biosynthetic, additional; domains Bac_transf; EC 2.7.8.-
- RUMGNA_03518 (EDN75895.1; 326 aa, + strand): glycosyltransferase, group 2 family protein. predicted role: biosynthetic, additional; domains Glycos_transf_2; EC 2.4.-.-
- RUMGNA_03519 (EDN75896.1; 901 aa, - strand): glycosyltransferase, group 1 family protein. predicted role: biosynthetic, additional; domains Glycos_transf_1; EC 2.4.-.-
- RUMGNA_03520 (EDN75897.1; 203 aa, - strand): hypothetical protein
- rfbD (RUMGNA_03521, EDN75898.1; 282 aa, - strand): dTDP-4-dehydrorhamnose reductase. predicted role: biosynthetic, additional; domain order NAD_binding_4; EC 1.1.1.133
- RUMGNA_03522 (EDN75899.1; 508 aa, - strand): hypothetical protein
- RUMGNA_03523 (EDN75900.1; 484 aa, - strand): hypothetical protein
- RUMGNA_03524 (EDN75901.1; 814 aa, - strand): glycosyltransferase, group 2 family protein. predicted role: biosynthetic, additional; domains Glycos_transf_2; EC 2.4.-.-
- RUMGNA_03525 (EDN75902.1; 202 aa, - strand): hypothetical protein
- RUMGNA_03526 (EDN75903.1; 244 aa, - strand): ABC transporter, ATP-binding protein. predicted role: transport
- RUMGNA_03527 (EDN75904.1; 258 aa, - strand): ABC-2 type transporter
- rfbC (RUMGNA_03528, EDN75905.1; 183 aa, - strand): dTDP-4-dehydrorhamnose 3,5-epimerase. predicted role: biosynthetic, additional; domains dTDP_sugar_isom; EC 5.1.3.13
- rfbA (RUMGNA_03529, EDN75906.1; 294 aa, - strand): glucose-1-phosphate thymidylyltransferase. predicted role: biosynthetic, additional; domains NTP_transf_3; EC 2.7.7.24
- rfbB (RUMGNA_03530, EDN75907.1; 358 aa, - strand): dTDP-glucose 4,6-dehydratase. predicted role: biosynthetic, additional; domain order NAD_binding_4; EC 4.2.1.46
- RUMGNA_03531 (EDN75908.1; 1312 aa, - strand): N-acetylmuramoyl-L-alanine amidase. EC 3.5.1.28
- RUMGNA_03532 (EDN75909.1; 311 aa, - strand): glycosyltransferase, group 2 family protein. predicted role: biosynthetic, additional; domains Glycos_transf_2; EC 2.4.-.-
- RUMGNA_03533 (EDN75910.1; 550 aa, - strand): arylsulfatase. EC 3.1.6.-
- RUMGNA_03534 (EDN75911.1; 317 aa, - strand): hypothetical protein

References: PMID 31182571, doi:10.1073/pnas.1904099116

This cluster makes glucorhamnan (MIBiG BGC0002302).

Compounds
- glucorhamnan